One subsystem of hanpo-GEM, a genome-scale metabolic model of Ogataea polymorpha: 10 reactions and 10 genes.

1. (R,R)-butanediol dehydrogenase, EC 1.1.1.4
   (R,R)-2,3-butanediol + NAD <=> (R)-acetoin + H+ + NADH  (cytoplasm)
   Genes: Hanpo2_24530

2. 2-aceto-2-hydroxybutanoate synthase, EC 2.2.1.6
   2-oxobutanoate + H+ + pyruvate => (S)-2-acetyl-2-hydroxybutanoate + carbon dioxide  (mitochondrion)
   Genes: (Hanpo2_15610 and Hanpo2_15448) or Hanpo2_15448
   Evidence: PMID 8972574

3. acetolactate synthase, EC 2.2.1.6
   H+ + 2 pyruvate => 2-acetyllactic acid + carbon dioxide  (mitochondrion)
   Genes: (Hanpo2_15610 and Hanpo2_15448) or Hanpo2_15448
   Evidence: PMID 8972574

4. acetyl-CoA C-acetyltransferase, EC 2.3.1.9
   2 acetyl-CoA <=> acetoacetyl-CoA + coenzyme A  (cytoplasm)
   Genes: Hanpo2_16634

5. hydroxymethylglutaryl CoA synthase, EC 2.3.3.10
   acetoacetyl-CoA + acetyl-CoA + H2O => 3-hydroxy-3-methylglutaryl-CoA + coenzyme A + H+  (cytoplasm)
   Genes: Hanpo2_16399

6. acetyl-CoA C-acetyltransferase, EC 2.3.1.9
   2 acetyl-CoA <=> acetoacetyl-CoA + coenzyme A  (mitochondrion)
   Genes: Hanpo2_16634

7. hydroxymethylglutaryl CoA synthase, EC 2.3.3.10
   acetoacetyl-CoA + acetyl-CoA + H2O => 3-hydroxy-3-methylglutaryl-CoA + coenzyme A + H+  (mitochondrion)
   Genes: Hanpo2_16399

8. 4-aminobutyrate transaminase, EC 2.6.1.19
   2-oxoglutarate + gamma-aminobutyrate => L-glutamate + succinic semialdehyde  (cytoplasm)
   Genes: Hanpo2_92900
   Evidence: PMID 10590462

9. glutamate decarboxylase, EC 4.1.1.15
   H+ + L-glutamate => carbon dioxide + gamma-aminobutyrate  (cytoplasm)
   Genes: Hanpo2_16095
   Evidence: PMID 11031268

10. succinate-semialdehyde dehydrogenase (NADP), EC 1.2.1.16
   H2O + NADP(+) + succinic semialdehyde => 2 H+ + NADPH + succinate  (cytoplasm)
   Genes: Hanpo2_16609 or Hanpo2_16656 or Hanpo2_16764
   Evidence: PMID 11031268

Genes: Hanpo2_24530, Hanpo2_15610, Hanpo2_15448, Hanpo2_92900, Hanpo2_16634, Hanpo2_16095, Hanpo2_16399, Hanpo2_16609, Hanpo2_16656, Hanpo2_16764

Subsystem: Butanoate metabolism